Phosphatidylinositol 3-kinase family
Class: enzyme

Members:
- phosphatidylinositol 3-kinase catalytic subunit type 3: PIK3C3 (phosphatidylinositol 3-kinase catalytic subunit type 3)